MNXR204396: reaction in the MetaNetX namespace

Reaction: 2 Ferricytochrome c (MNXM1582433) + 2 H2O (WATER) = 2 Ferrocytochrome C (MNXM1582439) + 2 H(+) (MNXM1) + H2O2 (MNXM732620)
Mass and charge balanced.
Compounds:
- Ferricytochrome c (MNXM1582433; vmhM:ficytC), C42H52FeN8O6S2, charge 1, SMILES CN=C(O)C(N)CSC(C)C1=C(C)/C2=C/C3=C(C(C)SCC(N)C(=O)[N-]C)C(C)=C(/C=C4NC(=C\C5=N/C(=C\C1=N2)C(C)=C5CCC(=O)O)/C(CCC(=O)[O-])=C\4C)N3.[Fe+3]
- H2O (WATER; mnx:WATER), H2O, charge 0, SMILES [H]O[H]
- Ferrocytochrome C (MNXM1582439; vmhM:focytC), C42H52FeN8O6S2, charge 0, SMILES CN=C(O)C(N)CSC(C)C1=C(C)/C2=C/C3=C(C(C)SCC(N)C(=O)[N-]C)C(C)=C(/C=C4NC(=C\C5=N/C(=C\C1=N2)C(C)=C5CCC(=O)O)/C(CCC(=O)[O-])=C\4C)N3.[Fe+2]
- H(+) (MNXM1; mnx:PROTON), H, charge 1, SMILES [H+]
- H2O2 (MNXM732620; chebi:16240), H2O2, charge 0, SMILES [H]OO[H]

The same reaction in each source database:
- VMH CCP: 2 h + Hydrogen peroxide + 2 Ferrocytochrome C => 2 Water + 2 Ferricytochrome c
